Pathway figure: Flavonoid Biosynthesis and Regulatory Pathways
Paper: Stitching together the Multiple Dimensions of Autophagy Using Metabolomics and Transcriptomics Reveals Impacts on Metabolism, Development, and Plant Responses to the Environment in Arabidopsis. Céline Masclaux-Daubresse, et al. Plant Cell. 2014 May;26(5):1857-1877. PMC4079355, F8
Automatic matches of the figure's words to Homo sapiens gene names (unchecked): LYST, GSTO2, GSTA4, GSTM1, SERPINA1, GSTM4, GSTM3, GSTA1, GSTZ1, SHH, AGT, GSTA3, TRHDE, GSTP1, GSTM2, GSTA5, GSTM5, RP9, SHE, GSTT2B, GSTO1, GSTA2, GSTK1, GSTT2

Caption: Genes Involved in the Flavonoid Biosynthesis and Regulatory Pathways Are Downregulated in atg5.A diagram of the flavonoid pathway was adapted from . The steps are catalyzed by phenylalanine ammonia lyase (PAL), cinnamate 4-hydroxylase (C4H), 4-coumarate-CoA ligase (4CL), chalcone synthase (CHS), chalcone isomerase (CHI), flavanone 3-hydroxylase (F3H), flavonoid 3′-hydroxylase (F3′H), flavonol synthase (FLS), dihydroflavonol 4-reductase (DFR), anthocyanidin synthase (ANS or LDOX), anthocyani(di)n glycosyltransferase (AGT), anthocyanin acyl transferase (AAT), and glutathione S-transferase (GST). PAP1, TT8, and PAP2, the main regulators of DFR and LDOX steps, are also shown. Genes encoding all the enzymes involved in the flavonoid pathway are in green typeface. Microarray data (Box 1) are presented as three squares for the relative gene expressions in atg5 grown under low nitrate for 30 d (first square), under low nitrate for 60 d (second square), and under high nitrate for 60 d (third square). Square colors in yellow, white, or blue indicate significant upregulation in atg5, no difference between atg5 and the wild type, or downregulation in atg5, respectively. Real-time quantitative RT-PCR performed on transcripts of atg5 and atg9 confirmed downregulation (red arrows) of the genes surrounded in blue and histograms (Box 2; mean and sd are shown on three plant replicates; two technical replicates showed similar results) of the relative gene expressions are presented in the top left box. The decreases observed in quercetin and anthocyanin compounds are illustrated by the representation of the histograms of A1342 and Q-3-Rha(1-2)Glc7-O-Rha concentrations in atg5 (black bars) and the wild type (gray bars) (Boxes 3 and 4, respectively; mean and sd are shown; n = 3 plant replicates).
